MIR30A: innate immunity interactions
Curated in InnateDB. Organism: Homo sapiens.

- BECN1 interacts with MIR30A (transcriptional regulation; MIR30A rna). enzymatic study, glioblast, glioblastoma cell line, PMID 19535919